MNXR153776: UDPglucose:1,2-diacylglycerol 3-beta-D-glucosyltransferase (n-C18 1)

Reaction: 3-D-glucosyl-1,2-Diacylglycerol (n-C18 1) + UDP = UDP-alpha-D-glucose + 1,2-Diacyl-sn-glycerol (dioctadec-9-enoyl, n-C18 1)
Not balanced or not checked.
Compounds:
- 3-D-glucosyl-1,2-Diacylglycerol (n-C18 1) (MNXM1091600; biggM:12mgdg181_9)
- UDP (MNXM1102128; chebi:58223), C9H11N2O12P2, charge -3, SMILES O=C1C=CN([C@@H]2O[C@H](COP(=O)([O-])OP(=O)([O-])[O-])[C@@H](O)[C@H]2O)C(=O)N1
- UDP-alpha-D-glucose (MNXM1364019; chebi:58885), C15H22N2O17P2, charge -2, SMILES O=C1C=CN([C@@H]2O[C@H](COP(=O)([O-])OP(=O)([O-])O[C@H]3O[C@H](CO)[C@@H](O)[C@H](O)[C@H]3O)[C@@H](O)[C@H]2O)C(=O)N1
- 1,2-Diacyl-sn-glycerol (dioctadec-9-enoyl, n-C18 1) (MNXM147348; biggM:12dgr181_9)

The same reaction in each source database:
- BiGG 12MGDG181_9 (UDPglucose:1,2-diacylglycerol 3-beta-D-glucosyltransferase (n-C18 1)): H+ + UDP C9H11N2O12P2 + 3-D-glucosyl-1,2-Diacylglycerol (n-C18 1) = UDPglucose + 1,2-Diacyl-sn-glycerol (dioctadec-9-enoyl, n-C18 1)
